Regulon: PdhR regulon
Organism: Hahella chejuensis KCTC 2396
Source: RegPrecise 3
Regulator type: Transcription factor
Regulation mode: repressor
Size: 3 genes in 1 operons
Method: comparative genomics reconstruction; positions are relative to the first gene's start codon
Biological process: Pyruvate metabolism
Effector: Pyruvate
Regulator family: GntR/Others
Regulator locus tag: HCH_01271
Regulog: PdhR - Oceanospirillales/Alteromonadales

Regulated operons:
Operon pdhR-aceE-aceF
  Site: ATTGGTCATACCAGT at -305 (score 6.1)
  pdhR (HCH_01271): Lactate-responsive regulator LldR in Enterobacteria, GntR family
  aceE (HCH_01272): Pyruvate dehydrogenase E1 component (EC 1.2.4.1)
  aceF (HCH_01273): Dihydrolipoamide acetyltransferase component of pyruvate dehydrogenase complex (EC 2.3.1.12)
